Candidate Homo sapiens genes, from OCR of the figure and alias matching: BCL2, BAX, CTNNB1

Caption: The mode of action of omega-3 fatty acids against breast Cancer: Through the regulation of Bcl2 and Bax proteins and disruption of the Wnt/β-catenin pathway, omega-3 fatty acids initiate apoptosis in breast cancer cells. It also decreases cellular proliferation via G1 cell cycle arrest, thus suppressing tumor growth in breast cancer [EPA = Eicosapentaenoic Acid, DHA = Docosahexaenoic Acid, Bcl2 = B-cell Lymphoma 2, Bax = Bcl-2-associated X protein, Wnt = Wingless-related Integration Site, β-Catenin = Beta-Catenin, c-Myc = Cellular Myelocytomatosis Oncogene]. Credit: bioRender
Paper: Clinically proven natural products against breast cancer, with mechanistic insights. MD. MAHMUDUL HASAN, et al. Oncol Res. 2025;33(7). PMC12215606, F2
Pathway figure: Clinically proven natural products against breast cancer, with mechanistic insights
